Reaction: a 4-O-methyl-D-glucopyranuronate ester + H2O = a lignin + [glucuronoxylan] 4-O-methyl-D-glucuronate
Not balanced or not checked.
Compounds:
- a 4-O-methyl-D-glucopyranuronate ester (MNXM1133970; metacycM:Alkyl-4-O-methyl-D-glucopyranuronate), C7H10O7*2, charge 0, SMILES [*]OC(=O)[C@H]1O[C@H](O[*])[C@H](O)[C@@H](O)[C@@H]1OC
- H2O (WATER; mnx:WATER), H2O, charge 0, SMILES [H]O[H]
- a lignin (MNXM1134469; metacycM:Lignins), C160H181O61*3, charge 0, SMILES [*]OC(CO)C(O)C1=CC(OC)=C(OC(C2=CC(OC)=C(O)C=C2C(CO)C(O)C2=CC=C(OC(CO)C(O)C3=CC(OC)=C(OC(C4=CC5=C(OC(C6=CC(OC)=C(OC(CO)C(O)C7=CC(OC)=C(O)C(C8=C(O)C(OC)=CC(C(=O)C(CO)OC9=C(OC)C=C(C(O)C(CO)OC%10=C(OC)C=C(C(O)C(CO)C%11=CC(OC)=C(O)C=C%11)C=C%10OC%10=CC=C(C%11OCC%12C(C%13=CC(C%14=CC(C(O)C(CO)O[*])=CC(OC)=C%14OC(C=O)CO)=C(O)C(OC)=C%13)OCC%11%12)C=C%10OC)C=C9)=C8)=C7)C=C6)C5CO)C(OC)=C4)C(CO)OC4=CC=C(C(O)C(CO)OC5=C(OC)C=C(CCCO)C=C5)C=C4)C(OC)=C3)C(OC)=C2)C(CO)O[*])C=C1
- [glucuronoxylan] 4-O-methyl-D-glucuronate (MNXM739935; metacycM:GLUCURONOXYLAN-4-O-METHYL-D-GLUCURONATE), C7H10O7*, charge -1, SMILES [*]O[C@H]1O[C@H](C(=O)[O-])[C@@H](OC)[C@H](O)[C@H]1O

The same reaction in each source database:
- MetaCyc: a 4-O-methyl-D-glucopyranuronate ester + H2O => [glucuronoxylan] 4-O-methyl-D-glucuronate + a lignin + H+

Names: (4-O-methyl)-D-glucuronate--lignin esterase
EC numbers: 3.1.1.117 ((4-O-methyl)-D-glucuronate--lignin esterase)
Source identifiers: MetaCyc RXN-21820
MetaNetX MNXR193442
